Pbx4 (MGI:MGI:1931321)
Organism: Mus musculus
Type: Gene Ontology causal activity model

Other statements:
- Pbx4 (located in XY body (part of spermatocyte; part of seminiferous tubule)) [PMID 11335119]